NFkB_sub_I (NFkB subunit 1)
Signalling relations curated in SPIKE. Organism: Homo sapiens.
includes:NFkB1 (p105/p50) and NFkB2 (p100/p52)

Family with members: NFKB1, NFKB2